Physiological and Transcriptomic Characterization of Sea-Wheatgrass-Derived Waterlogging Tolerance in Wheat
Physiological and Transcriptomic Characterization of Sea-Wheatgrass-Derived Waterlogging Tolerance in Wheat. Wenqiang Li, et al. Plants (Basel). 2022 Jan;11(1):108. PMC8747256, F5

Genetic pathways and differentially expressed genes in root tips in response to hypoxia stress. (a) Part of the VLCFA, ethylene, ROS, and NO biosynthesis pathways and (b) part of the lignin biosynthetic pathway are presented with enzymes or proteins indicated at the left and numbers of the transcripts upregulated (↑) or downregulated (↓) by stagnant treatment in Tt139 and Amph819 (Amph) indicated at the right. In the genetic pathways, arrows between components indicate stimulation of activities at protein (bold arrows) or transcription level (fine arrow), and the T-bars indicate inhibition. The fold change of the transcripts can be found in .
